FiuI (fiuI, PA0472); also called fiuI

Organism: Pseudomonas aeruginosa PAO1
Location: Cytoplasmic
General function: DNA-templated transcription, initiation, regulation of transcription, DNA-templated, regulation of iron ion transport
Specific function: sigma factor activity, DNA binding, sequence-specific DNA binding transcription factor activity